Reaction: adenosine 5'-tetraphosphate (MNXM1906) + 2 H(+) (MNXM1) + AMP (MNXM728294) = P(1),P(5)-bis(5'-adenosyl) pentaphosphate (MNXM2412) + H2O (WATER)
Mass and charge balanced.
Compounds:
- adenosine 5'-tetraphosphate (MNXM1906; chebi:58450), C10H12N5O16P4, charge -5, SMILES NC1=NC=NC2=C1N=CN2[C@@H]1O[C@H](COP(=O)([O-])OP(=O)([O-])OP(=O)([O-])OP(=O)([O-])[O-])[C@@H](O)[C@H]1O
- H(+) (MNXM1; mnx:PROTON), H, charge 1, SMILES [H+]
- AMP (MNXM728294; chebi:456215), C10H12N5O7P, charge -2, SMILES NC1=NC=NC2=C1N=CN2[C@@H]1O[C@H](COP(=O)([O-])[O-])[C@@H](O)[C@H]1O
- P(1),P(5)-bis(5'-adenosyl) pentaphosphate (MNXM2412; chebi:62041), C20H24N10O22P5, charge -5, SMILES NC1=NC=NC2=C1N=CN2[C@@H]1O[C@H](COP(=O)([O-])OP(=O)([O-])OP(=O)([O-])OP(=O)([O-])OP(=O)([O-])OC[C@H]2O[C@@H](N3C=NC4=C(N)N=CN=C43)[C@H](O)[C@@H]2O)[C@@H](O)[C@H]1O
- H2O (WATER; mnx:WATER), H2O, charge 0, SMILES [H]O[H]

The same reaction in each source database:
- KEGG: Bis(5'-adenosyl) pentaphosphate + H2O <=> Adenosine tetraphosphate + AMP
- MetaCyc: P1,P5-bis(5'-adenosyl) pentaphosphate + H2O => adenosine tetraphosphate + AMP + 2 H+
- Rhea: P(1),P(5)-bis(5'-adenosyl) pentaphosphate + H2O = adenosine 5'-tetraphosphate + AMP + 2 H(+)
- ModelSEED: H2O + Bis(5'-adenosyl) pentaphosphate = AMP + H+ + Adenosine tetraphosphate

Names: P1,P5-bis(5'-adenosyl)pentaphosphate nucleotidohydrolase (AMP-forming); R09882; diadenosine hexaphosphate hydrolase (AMP-forming)
EC numbers: 3.6.1.60 (diadenosine hexaphosphate hydrolase (AMP-forming))
Source identifiers: KEGG R09882, MetaCyc RXN-10774, Rhea 32051, ModelSEED rxn16720
MetaNetX MNXR113280
